Automatic matches of the figure's words to Homo sapiens gene names (unchecked): TLR3, TLR7, ACE2, MAVS, TMPRSS2

Caption: Role of IFNs and other innate immunity elements in multi-system CoV diseaseAmong innate elements, inflammasomes, ILs, and IFNs are of high importance (). Innate immunity helps to prevent the spread of viruses and affects ACE2 − a major entry path for SARS-CoV2. Therefore, impairments in these elements may contribute to severe clinical disease. COVID-19 similar to its ancestors, may utilize ACE2, which can be mediated by IFN secretion. IFN may inhibit the replication chain. Retrograde synaptic pathway through which SARS-CoV2 infects the central nervous system (CNS) also involves ACE2. Here, dissemination of COVID-19 and its replication have been illustrated (indigo, I-IX). Also, the activation of innate pathways that upregulate IFNs, inflammasome elements, and cytokines has been illustrated (blue, I-VII). Created with BioRender.com.
Paper: Interferon therapy in patients with SARS, MERS, and COVID-19: A systematic review and meta-analysis of clinical studies. Kiarash Saleki, et al. Eur J Pharmacol. 2021 Sep 5;906:174248-174248. PMC8195694, F1
Pathway figure: Interferon therapy in patients with SARS, MERS, and COVID-19: A systematic review and meta-analysis of clinical studies
